Organism: Homo sapiens
Source: DIANA-TarBase

Experimentally supported targets (23):
- ASPM (assembly factor for spindle microtubules)
- BATF3 (basic leucine zipper ATF-like transcription factor 3)
- BLOC1S2 (biogenesis of lysosomal organelles complex 1 subunit 2)
- CARMIL1 (capping protein regulator and myosin 1 linker 1)
- CDKN1A (cyclin dependent kinase inhibitor 1A)
- CERK (ceramide kinase)
- DAZAP1 (DAZ associated protein 1)
- G2E3 (G2/M-phase specific E3 ubiquitin protein ligase)
- IKZF2 (IKAROS family zinc finger 2)
- IRF1 (interferon regulatory factor 1)
- OSTC (oligosaccharyltransferase complex non-catalytic subunit)
- PKMYT1 (protein kinase, membrane associated tyrosine/threonine 1)
- PPM1A (protein phosphatase, Mg2+/Mn2+ dependent 1A)
- PPP1CB (protein phosphatase 1 catalytic subunit beta)
- PSAP (prosaposin)
- PTBP3 (polypyrimidine tract binding protein 3)
- TAF12 (TATA-box binding protein associated factor 12)
- TAOK1 (TAO kinase 1)
- TNFRSF10B (TNF receptor superfamily member 10b)
- TPD52 (tumor protein D52)
- TRIP11 (thyroid hormone receptor interactor 11)
- XDH (xanthine dehydrogenase)
- ZNF100 (zinc finger protein 100)

microRNA: hsa-miR-548an
